# 7BS 2'O-ribose DNA/RNA methyltransferases
Organism: Homo sapiens
Source: HGNC, mainclass

Members (10):
CMTR1, CMTR2, FBL, FBLL1, FTSJ1, FTSJ3, HENMT1, MRM2, TRMT13, TRMT44